UGT2B7: innate immunity interactions
Curated in InnateDB. Organism: Homo sapiens.

- NME2 interacts with UGT2B7 (physical association; UGT2B7 dna). chromatin immunoprecipitation assay, epithelial cell of lung, lung adenocarcinoma cell line, PMID 25249619
- TP53 interacts with UGT2B7 (physical association; UGT2B7 dna). chromatin immunoprecipitation assay, hepatocyte, hepatoma cell line, PMID 25713207